Reaction: urea (MNXM117) + H(+) (MNXM1) + ornithine (MNXM741174) = L-arginine (MNXM739527) + H2O (WATER)
Mass and charge balanced.

The same reaction in each source database:
- ModelSEED: H2O + L-Arginine = Urea + Ornithine

Names: Arginase; CAR1

Source identifiers: ModelSEED rxn30090
MetaNetX MNXR179137
